One subsystem of Feist2007_EcMetabol_flux1 (BioModels MODEL3023609334), a genome-scale metabolic model of Escherichia coli: 9 reactions and 36 genes.

reaction | equation | compartment | EC | gene rule | PMID
acetate kinase | Acetate + ATP ⇌ Acetyl phosphate + ADP | cytosol | 2.7.2.1 | tdcD or ackA or purT | -
phosphotransacetylase | Acetyl CoA + Phosphate ⇌ Acetyl phosphate + CoA | cytosol | 2.3.1.8 | pta or eutD | -
acetyl CoA synthetase | Acetate + ATP + CoA → Acetyl CoA + AMP + Diphosphate | cytosol | 6.2.1.1 | acs | -
acetaldehyde dehydrogenase acetylating | Acetaldehyde + CoA + NAD+ ⇌ Acetyl CoA + H + Nicotinamide adenine dinucleotide reduced | cytosol | 1.2.1.10 | mhpF or adhE | -
alcohol dehydrogenase ethanol | Ethanol + NAD+ ⇌ Acetaldehyde + H + Nicotinamide adenine dinucleotide reduced | cytosol | 1.1.1.1 | frmA or adhP or adhE | -
D lactate dehydrogenase | D Lactate + NAD+ ⇌ H + Nicotinamide adenine dinucleotide reduced + Pyruvate | cytosol | 1.1.1.28 | dld or ldhA | -
pyruvate formate lyase | CoA + Pyruvate → Acetyl CoA + Formate | cytosol | 2.3.1.54 | ((pflA and pflB) and grcA) or (pflA and pflB) or (pflA and tdcE) or (pflD and pflC) | -
Formate hydrogen lyase | Formate + H → CO2 + H2 | cytosol | - | (fdhF and (hyfA and hyfB and hyfC and hyfD and hyfE and hyfF and hyfG and hyfH and hyfI and hyfJ)) or (fdhF and (hycG and hycF and hycE and hycD and hycC and hycB)) | - Closed in the default model.
oxaloacetate decarboxylase | H + Oxaloacetate → CO2 + Pyruvate | cytosol | 4.1.1.3 | eda | -

Genes: mhpF, adhE, tdcD, ackA, purT, acs, frmA, adhP, fdhF, hyfA, hyfB, hyfC, hyfD, hyfE, hyfF, hyfG, hyfH, hyfI, hyfJ, hycG, hycF, hycE, hycD, hycC, hycB, dld, ldhA, eda, pflA, pflB, grcA, tdcE, pflD, pflC, pta, eutD

Subsystem: Pyruvate Metabolism